MNXR200621: reaction in the MetaNetX namespace

Reaction: UDP + [alpha-D-Glu-(1->6)]3-alpha-D,D-Hep-(1->3)-beta-L-Fuc-(1->3)-alpha-D-GlcNAc-diphospho-ditrans,octacis-undecaprenol + H(+) = UDP-alpha-D-glucose + [alpha-D-Glu-(1->6)]2-alpha-D,D-Hep-(1->3)-beta-L-Fuc-(1->3)-alpha-D-GlcNAc-diphospho-ditrans,octacis-undecaprenol
Mass and charge balanced.
Compounds:
- UDP (MNXM1102128; chebi:58223), C9H11N2O12P2, charge -3, SMILES O=C1C=CN([C@@H]2O[C@H](COP(=O)([O-])OP(=O)([O-])[O-])[C@@H](O)[C@H]2O)C(=O)N1
- [alpha-D-Glu-(1->6)]3-alpha-D,D-Hep-(1->3)-beta-L-Fuc-(1->3)-alpha-D-GlcNAc-diphospho-ditrans,octacis-undecaprenol (MNXM1560180; metacycM:CPD2DNV-27), C94H155NO37P2, charge -2, SMILES CC(=O)N[C@H]1[C@@H](OP(=O)([O-])OP(=O)([O-])OC/C=C(/C)CC/C=C(/C)CC/C=C(/C)CC/C=C(/C)CC/C=C(/C)CC/C=C(/C)CC/C=C(/C)CC/C=C(/C)CC/C=C(\C)CC/C=C(\C)CCC=C(C)C)O[C@H](CO)[C@@H](O)[C@@H]1O[C@H]1O[C@@H](C)[C@@H](O)[C@@H](O[C@H]2O[C@H]([C@@H](CO)O[C@H]3O[C@H](CO[C@H]4O[C@H](CO[C@H]5O[C@H](CO)[C@@H](O)[C@H](O)[C@H]5O)[C@@H](O)[C@H](O)[C@H]4O)[C@@H](O)[C@H](O)[C@H]3O)[C@@H](O)[C@H](O)[C@@H]2O)[C@@H]1O
- H(+) (MNXM1; mnx:PROTON), H, charge 1, SMILES [H+]
- UDP-alpha-D-glucose (MNXM1364019; chebi:58885), C15H22N2O17P2, charge -2, SMILES O=C1C=CN([C@@H]2O[C@H](COP(=O)([O-])OP(=O)([O-])O[C@H]3O[C@H](CO)[C@@H](O)[C@H](O)[C@H]3O)[C@@H](O)[C@H]2O)C(=O)N1
- [alpha-D-Glu-(1->6)]2-alpha-D,D-Hep-(1->3)-beta-L-Fuc-(1->3)-alpha-D-GlcNAc-diphospho-ditrans,octacis-undecaprenol (MNXM1560179; metacycM:CPD2DNV-26), C88H145NO32P2, charge -2, SMILES CC(=O)N[C@H]1[C@@H](OP(=O)([O-])OP(=O)([O-])OC/C=C(/C)CC/C=C(/C)CC/C=C(/C)CC/C=C(/C)CC/C=C(/C)CC/C=C(/C)CC/C=C(/C)CC/C=C(/C)CC/C=C(\C)CC/C=C(\C)CCC=C(C)C)O[C@H](CO)[C@@H](O)[C@@H]1O[C@H]1O[C@@H](C)[C@@H](O)[C@@H](O[C@H]2O[C@H]([C@@H](CO)O[C@H]3O[C@H](CO[C@H]4O[C@H](CO)[C@@H](O)[C@H](O)[C@H]4O)[C@@H](O)[C@H](O)[C@H]3O)[C@@H](O)[C@H](O)[C@@H]2O)[C@@H]1O
EC numbers: 2.4.1

The same reaction in each source database:
- MetaCyc RXN2DNV-20: UDP-alpha-D-glucose + [alpha-D-Glu-(1->6)]2-alpha-D,D-Hep-(1->3)-beta-L-Fuc-(1->3)-alpha-D-GlcNAc-diphospho-ditrans,octacis-undecaprenol => [alpha-D-Glu-(1->6)]3-alpha-D,D-Hep-(1->3)-beta-L-Fuc-(1->3)-alpha-D-GlcNAc-diphospho-ditrans,octacis-undecaprenol + UDP + H+
